RFX5 (regulatory factor X5)
Homo sapiens, TRRUST v2

Content: regulatory links found by sentence-based text mining and checked by hand

Repressed targets (1):
- COL1A2 (collagen type I alpha 2 chain): PMID 16464847, 23079621

Targets, direction not stated (17):
- HLA-DRB3 (major histocompatibility complex, class II, DR beta 3): PMID 11258423
- HLA-DMB (major histocompatibility complex, class II, DM beta): PMID 11258423, 7495736
- HLA-DRA (major histocompatibility complex, class II, DR alpha): PMID 11258423
- HLA-DQA1 (major histocompatibility complex, class II, DQ alpha 1): PMID 11258423
- HDAC2 (histone deacetylase 2): PMID 16464847
- HLA-DOB (major histocompatibility complex, class II, DO beta): PMID 11258423
- HLA-DMA (major histocompatibility complex, class II, DM alpha): PMID 11258423, 7495736
- HLA-DPB1 (major histocompatibility complex, class II, DP beta 1): PMID 11258423
- HLA-DQB1 (major histocompatibility complex, class II, DQ beta 1): PMID 11258423, 18723135
- HLA-DPA1 (major histocompatibility complex, class II, DP alpha 1): PMID 11258423
- HLA-DQB2 (major histocompatibility complex, class II, DQ beta 2): PMID 11258423
- HLA-DRB4 (major histocompatibility complex, class II, DR beta 4): PMID 11258423
- HLA-DRB1 (major histocompatibility complex, class II, DR beta 1): PMID 11258423, 18723135
- HLA-DQA2 (major histocompatibility complex, class II, DQ alpha 2): PMID 11258423
- HLA-DRB5 (major histocompatibility complex, class II, DR beta 5): PMID 11258423
- HLA-DOA (major histocompatibility complex, class II, DO alpha): PMID 11258423
- IFNG (interferon gamma): PMID 12968017
